Organism: Homo sapiens

Regulation collected from pathway and interaction resources:
1. PPARG (Peroxisome proliferator-activated receptor gamma) activates [this gene product] [SPIKE; PMID 15150131]
2. Signalling regulators without a cited paper, each activates [this gene product]: CREB1, FOS, FXYD2, JUN, NFE2L2 [Wang]
3. HNF1A (Hepatocyte nuclear factor 1-alpha) induces transcription of [this gene product] [ExTRI, NTNU.Curated, TFactS; PMID 14561216, 15155840]
4. NR1H4 (Bile acid receptor) induces transcription of [this gene product] [ExTRI, NTNU.Curated; PMID 24007921]
5. PPARG (Peroxisome proliferator-activated receptor gamma) induces transcription of [this gene product] [GEREDB, TFe, DoRothEA confidence A; PMID 15150131]
6. Small molecules without a cited paper, each acts on [this gene product]: 30323, 31703 [CancerDrugsDB]
7. Binding partners, no direction known: GSTA1 [HINT, HPRD; PMID 1530570, 33961781]; GSTA4 [HINT, HuRI, IntAct; PMID 25910212, 33961781, 25416956, 31515488, 32296183]; GSTA5 [HINT, HuRI, IntAct; PMID 33961781, 32296183]

Intercellular roles and location: intracellular

Target: GSTA2
Identifier: P09210
Protein name: Glutathione S-transferase A2